Strecintide 839 biosynthetic gene cluster from Streptomyces sp. CNQ-509  (MIBiG BGC0003035)

Organism: Streptomyces sp. CNQ-509  (NCBI taxon 444103)
Biosynthetic class: ribosomal, RiPP (RiPP type Cyptide; precursor peptide scnA, core QAWRIW; other crosslink between residues 3 and 6)
Locus: CP011492, positions 2845399-2846654. Evidence linking the locus to the compound: In vitro expression [doi:10.1002/anie.202311533]
Annotation: completeness unknown, quality high, entry retired (validation failed).

Compounds
- Strecintide 839: C42H53N11O8, 839.9500 Da; class Macrocyclic; SMILES [H][C@@](C)(NC(=O)[C@]1([H])CCC(=O)N1)C(=O)N[C@@]1([H])CC2=CNC3=C2C=CC=C3N2C=C(C[C@]([H])(NC(=O)[C@@]([H])(NC(=O)[C@]([H])(CCCNC(N)=N)NC1=O)[C@@]([H])(C)CC)C(O)=O)C1=C2C=CC=C1; structure evidence: NMR [doi:10.1002/anie.202311533]

Annotated genes
- scnA: precursor

References: doi:10.1002/anie.202311533